Organism: multiple species (generic pathway)

Steps (the source gives no order; links and order are inferred where one step's product is used by another):

Step 1: Transport
Equation: NE [synaptic vesicle] -> NE
Activators (+): SNARE COMPLEX [synaptic vesicle]
Where:
  SNARE COMPLEX: family of Homo sapiens VAMP3, SNAP23, VAMP8, VAMP1, STX3, VAMP2, SNAP29, SNAP25; Anopheles gambiae 1281784; Arabidopsis thaliana SNAP33, SNAP29, SNAP30; Aspergillus nidulans FGSC A4 ANIA_08769; Bos taurus VAMP2, VAMP1, VAMP3, SNAP25, VAMP8; Caenorhabditis briggsae A0AAE9JL12; Caenorhabditis elegans aex-4, ric-4, snap-29, snb-1; Canis lupus familiaris VAMP8; Danio rerio snap25a, vamp2, vamp8, snap25b, stx3b; Drosophila melanogaster Snap24, Snap29, nSyb, Snap25, Syb; Gallus gallus SNAP25; Macaca mulatta VAMP8, SNAP25, SNAP23, SNAP29, STX3, VAMP2; Monodelphis domestica SNAP25, F6XYX9, STX3; Mus musculus Vamp8, Vamp3, Snap29, Vamp1, Stx3, Snap25, Vamp2, Snap23; Ornithorhynchus anatinus SNAP25; Pan troglodytes SNAP29, VAMP2, VAMP3, STX3, SNAP23, SNAP25; Rattus norvegicus Vamp1, Vamp2, Vamp3, Vamp8, Snap29, Stx3; Saccharomyces cerevisiae S288C SNC2, SNC1; Schizosaccharomyces pombe 972h- syb1; Strongylocentrotus purpuratus GeneID_373401
Next: step 2

Step 2: Heterodimer association
Equation: Complex (GDP/G-Protein/_brBetasub_3) [cytosol] + NE -> Complex (GDP/G-Protein/_brBetasub_3/NE) [cytosol]
Where:
  Complex (GDP/G-Protein/_brBetasub_3) = complex of GDP, G-Protein, Beta3
  G-Protein: family of Homo sapiens GNB4, GNB1, GNB2, GNG4, GNG12, GNAL, GNGT2, GNB5, GNG8, GNG7, GNG2, GNG5, GNG3, GNB3, GNG10; Anopheles gambiae 1281667, AGAP005911, 1277119, AGAP005912, 1276580; Arabidopsis thaliana GB1; Aspergillus nidulans FGSC A4 sfaD; Bos taurus GNG7, GNG5, GNB1, GNG10, GNG12, GNGT2, GNB3, GNB4, GNG2, GNB2, GNG8, GNG3, GNG4; Branchiostoma floridae LOC118430472; Caenorhabditis elegans gpb-2, gsa-1, gpb-1; Canis lupus familiaris GNG8, GNB4, A0A8I3PWP4, GNB1, GNG3, LOC119877015; Cryptococcus deneoformans JEC21 CND03830; Danio rerio gng7, gnb5a, gnb3a, gng5, gngt2a, gnb4a, gnal, gnb1b, gnb1a, gnb5b, gng3, gnb3b; Dictyostelium discoideum gpbA; Dictyostelium purpureum DICPUDRAFT_93216; Drosophila melanogaster Galphaf, Gbeta5, Galphas, Gbeta13F, Gbeta76C; Gallus gallus GNG5, RCJMB04_22c19, GNAL, GNB4, GNB1; Ixodes scapularis Gbeta13F; Macaca mulatta LOC694289, GNG7, GNB3, GNG2, GNB4, GNB1, GNG4, GNG12, GNB5, GNG5; Monodelphis domestica GNB4, GNAL, GNG10, GNG12, GNB1, A0A5F8GE23, GNG4, GNB3, GNG3, A0A5F8HKY5, GNG8; Mus musculus Gng5, Gnb1, Gng8, Gng12, Gnb3, Gnb2, Gng7, Gng10, Gng3, Gnb4, Gng4, Gnal, Gngt2, Gnb5, Gng2, Gnas; Neurospora crassa OR74A gnb-1; Ornithorhynchus anatinus GNB1, GNG5, GNG4, GNG2, GNG7, GNAS, GNB4; Pan troglodytes GNB3, GNB5, GNB4, GNG10, GNG4, GNG5, GNG3, GNB2, GNG12; Rattus norvegicus Gnb2, Gnb3, Gng8, Gng12, Gng5, Gnb1, Gng3, Gng7; Saccharomyces cerevisiae S288C STE4; Schizosaccharomyces pombe 972h- git5; Sclerotinia sclerotiorum 1980 UF-70 SS1G_03482; Xenopus tropicalis gng3, gng7, gng2
  Beta3: family of Homo sapiens ADRB3; Macaca mulatta ADRB3; Mus musculus Adrb3; Pan troglodytes ADRB3; Rattus norvegicus Adrb3
  Complex (GDP/G-Protein/_brBetasub_3/NE) = complex of GDP, G-Protein, Beta3, NE
Next: step 3

Step 3: Dissociation
Equation: Complex (GDP/G-Protein/_brBetasub_3/NE) + GTP -> Complex (GTP/G-Protein) {active} + GDP + Complex (Beta3/NE)
Location: cytosol
Where:
  Complex (GTP/G-Protein) {active} = complex of G-Protein, GTP
  Complex (Beta3/NE) = complex of NE, Beta3
Next: step 4

Step 4: State transition
Equation: AC -> AC {active}
Location: cytosol
Enzyme or catalyst: Complex (GTP/G-Protein) {active}
Where:
  AC: family of Homo sapiens ADCY7, ADCY2; Bos taurus ADCY2, ADCY7; Macaca mulatta ADCY2, ADCY7; Monodelphis domestica ADCY2; Mus musculus Adcy2, Adcy7; Ornithorhynchus anatinus ADCY2; Pan troglodytes ADCY7; Rattus norvegicus Adcy7, Adcy2
Next: step 5

Step 5: State transition
Equation: ATP -> cAMP
Location: cytosol
Enzyme or catalyst: AC {active}
Next: lipolysis

Participating genes (26): ADCY2, ADCY7, ADRB3, GNAL, GNB1, GNB2, GNB3, GNB4, GNB5, GNG10, GNG12, GNG2, GNG3, GNG4, GNG5, GNG7, GNG8, GNGT2, SNAP23, SNAP25, SNAP29, STX3, VAMP1, VAMP2, VAMP3, VAMP8

Pathway: Beta3 adrenergic receptor signaling pathway
PANTHER Pathway P04379

Outcomes:
- lipolysis: regulated by: cAMP
- thermogenesis: regulated by: ATP

"http://www.adrenoceptor.com/b3adrenoceptors.htm"